# lectin, mannose-binding 1
KEGG ortholog K10080
Symbol: LMAN1, ERGIC53

[Pathways]
- Protein processing in endoplasmic reticulum (map04141)

[Diseases]
- Combined deficiency of factors V and VIII (H00221)

[Functional classification]
- KEGG Orthology (KO) > Brite Hierarchies > Protein families: genetic information processing > Membrane trafficking
- KEGG Orthology (KO) > Brite Hierarchies > Protein families: signaling and cellular processes > Lectins
- Membrane trafficking > Endoplasmic reticulum (ER) - Golgi transport > Forward pathways > ER-Golgi intermediate compartment (ERGIC) proteins
- Lectins > L-type lectins

[Genes in model organisms]
- Homo sapiens (human): LMAN1
- Mus musculus (house mouse): Lman1
- Drosophila melanogaster (fruit fly): ergic53
- Caenorhabditis elegans (nematode): ile-1
- Saccharomyces cerevisiae (budding yeast): EMP47, EMP46
- Rattus norvegicus (rat): Lman1
- Danio rerio (zebrafish): lman1

[Cross-references]
- GO: 0005537

[References]
- Nufer O et al. ER export of ERGIC-53 is controlled by cooperation of targeting determinants in all three of its domains. J Cell Sci 116:4429-40 (2003) doi:10.1242/jcs.00759
